preproneuropeptide B
KEGG ortholog K05267
Symbol: NPB

Pathways:
* Neuroactive ligand-receptor interaction (map04080)

Functional classification:
* KEGG Orthology (KO) > Brite Hierarchies > Protein families: signaling and cellular processes > Cytokines and neuropeptides
* Cytokines and neuropeptides > Neuropeptides > GPCR binding

Genes in model organisms:
* Homo sapiens (human): NPB
* Mus musculus (house mouse): Npb
* Rattus norvegicus (rat): Npb
* Danio rerio (zebrafish): npb

References:
* Fujii R et al. Identification of a neuropeptide modified with bromine as an endogenous ligand for GPR7. J Biol Chem 277:34010-6 (2002) PMID:12118011
